Regulated operon: yccC
Species: Bacillus subtilis 168
Database: DBTBS 4.1

Genes
Genes Synonyms Direction Genome position Function COG ID
yccC ansZ + 290467..291594

 

Operon evidence: Genome analysis; upstream gene is on the opposite strand; the downstream lip gene was shown to be monocistronic in a Northern blotting experiment
Reference: Fisher SH & Wray LV Jr (2002)

Promoters

Binding factor Regulation Location Absolute position Binding seq.(cis-element) Experimental evidence
SigA Promoter -40:+6 290848..290893 GATCTTTTGACTGAATAGATAAAATGTACAATGATTAATCATCATA Fisher SH & Wray LV Jr (2002): PE
TnrA Positive -60:-37 290828..290851 TACTGAGAGAAAAGCTGACTGATC Fisher SH & Wray LV Jr (2002): FT GS

Terminator

Terminator sequence Absolute position Position from stop codon Free energy [kcal/mol] Downstream of
GAAAAGAAGGCGAATAAGCCTTCTTTTTTTTGGCTTTT
     >>>>>>      <<<<<<
292049..292066
455..472
-11.0
yccC
